2,6,10,14-tetramethylpentadecanoyl-CoA (cpd33391) in ModelSEED biochemistry

formula C40H68N7O17P3S, charge -4, mass 1043.995; SMILES CC(C)CCCC(C)CCCC(C)CCCC(C)C(=O)SCCNC(=O)CCNC(=O)[C@H](O)C(C)(C)COP(=O)([O-])OP(=O)([O-])OC[C@H]1O[C@@H](n2cnc3c(N)ncnc32)[C@H](O)[C@@H]1OP(=O)([O-])[O-]; InChIKey XYJPSQPVCBNZHT-TUKYSRJDSA-J

Synonyms: 2,6,10,14-tetramethylpentadecanoyl-coenzyme A; pristanoyl-CoA; pristanoyl-coenzyme A; pristanoyl-coenzyme A(4-)

MetaCyc CPD-14675; ChEBI 77250

Formed in:
- ATP + CoA + pristanate <=> PPi + AMP + 2,6,10,14-tetramethylpentadecanoyl-CoA (rxn46692)
Consumed in:
- H2O + 2,6,10,14-tetramethylpentadecanoyl-CoA => CoA + H+ + pristanate (rxn51169)